One subsystem of iIS312_Amastigote, a genome-scale metabolic model of Trypanosoma cruzi Dm28c: 6 reactions and 8 genes.

1. Asparagine synthetase
   L-Aspartate + ATP C10H12N5O13P3 + Ammonia → ADP C10H12N5O10P2 + L-Asparagine + Phosphate  (cytosol)
   Genes: TCDM_01307

2. Asparaginyl-tRNA synthetase, EC 6.1.1.22
   L-Asparagine + ATP C10H12N5O13P3 + TRNA Asn C10H17O10PR2 → AMP C10H12N5O7P + L-Asparaginyl-tRNA(Asn) + Diphosphate  (cytosol)
   Genes: TCDM_04713 Closed in the default model.

3. Aspartyl-tRNA synthetase, EC 6.1.1.12, 6.1.1.23
   L-Aspartate + ATP C10H12N5O13P3 + TRNA(Asp) → AMP C10H12N5O7P + L-Aspartyl-tRNA(Asp) + Diphosphate  (cytosol)
   Genes: TCDM_08491 or TCDM_09037

4. L-asparaginase (glycosome)
   L-Asparagine + H2O → L-Aspartate + Ammonium  (peroxisome/glyoxysome)
   Genes: TCDM_02896

5. Alanine racemase, EC 5.1.1.1
   L-Alanine ⇌ D-Alanine  (cytosol)
   Genes: TCDM_08452 or TCDM_08914

6. Alanyl-tRNA synthetase, EC 6.1.1.7
   L-Alanine + ATP C10H12N5O13P3 + TRNA(Ala) → L-Alanyl-tRNA(Ala) + AMP C10H12N5O7P + Diphosphate  (cytosol)
   Genes: TCDM_08637

Genes: TCDM_04713, TCDM_01307, TCDM_08491, TCDM_09037, TCDM_02896, TCDM_08452, TCDM_08914, TCDM_08637

Subsystem: *Alanine and Aspartate Metabolism